Cranial skeletal system development enabled by polr3a Drer
Organism: Danio rerio
Type: Gene Ontology causal activity model

Activities:
1. activity of polr3a [PMID 42258504]
   is causally upstream of or within cranial skeletal system development [PMID 42258504]

2. activity of polr3a [PMID 42258504]
   is causally upstream of or within 5S class rRNA transcription by RNA polymerase III [PMID 42258504]

3. activity of polr3a [PMID 42258504]
   is causally upstream of or within ribosome biogenesis [PMID 42258504]

4. activity of polr3a [PMID 42258504]
   is causally upstream of or within tRNA transcription by RNA polymerase III [PMID 42258504]

Gene products: polr3a